Bisoxatin (INN)
KEGG drug D07531

[Properties]
Formula: C20H15NO4
Exact mass: 333.1001
Mol weight: 333.34

[Efficacy]
Laxative

[Classification]
Anatomical Therapeutic Chemical (ATC) classification > A ALIMENTARY TRACT AND METABOLISM > A06 DRUGS FOR CONSTIPATION > A06A DRUGS FOR CONSTIPATION > A06AB Contact laxatives > A06AB09 Bisoxatin

[Comment]
ATC code: A06AB09
Chemical structure group: DG00073

[Cross-references]
CAS: 17692-24-9
PubChem: 51091854
LigandBox: D07531
J-GLOBAL: J10.148F
